Thyroxine (T4) in serum, Decreased leads to Increased, Thyroid-stimulating hormone (TSH)
Key event relationship 2422, AOP-Wiki
Upstream event: Thyroxine (T4) in serum, Decreased
Downstream event: Increased, Thyroid-stimulating hormone (TSH)

Taxa (evidence): Rattus norvegicus

Part of:
- Inhibition of iodide pump activity leading to follicular cell adenomas and carcinomas (in rat and mouse) (AOP 110)
- Inhibition of thyroid peroxidase leading to follicular cell adenomas and carcinomas (in rat and mouse) (AOP 119)
- Enhanced hepatic clearance of thyroid hormones leading to thyroid follicular cell adenomas and carcinomas in the rat and mouse (AOP 162)